# membrane progestin receptor alpha
KEGG ortholog K25039
Symbol: PAQR7, MPRA

Pathways:
- Chemical carcinogenesis - receptor activation (map05207)

Genes in model organisms:
- Homo sapiens (human): PAQR7
- Mus musculus (house mouse): Paqr7
- Rattus norvegicus (rat): Paqr7
- Danio rerio (zebrafish): paqr7b, paqr7a

Cross-references:
- GO: 0005496, 0003707

References:
- Zhu Y et al. Identification, classification, and partial characterization of genes in humans and other vertebrates homologous to a fish membrane progestin receptor. Proc Natl Acad Sci U S A 100:2237-42 (2003) PMID:12601167
